Curated chemical-gene interactions, Comparative Toxicogenomics Database
Organism: Homo sapiens

The compound results in decreased activity of protein:
- SLC22A1, SLC22A2, SLC22A3 (PMID 30189235)
- CAT (PMID 35985368)
- MAOA (PMID 28057462)
- MAOB (PMID 21554916)

The compound results in increased expression of mRNA:
- CASP3, CASP7, CASP9, NQO1 (PMID 35985368)

The compound results in increased cleavage of protein:
- CASP3, PARP1 (PMID 35985368)

The compound results in increased expression of protein:
- NFE2L2 (PMID 35985368)

The compound metabolite affects the activity of protein:
- TP53 (PMID 35435491)

Interactions in context:
- CYP1A1 protein affects the metabolism of [the compound co-treated with aniline] (PMID 15279827)
- CYP1A2 protein affects the metabolism of [the compound co-treated with aniline] (PMID 15279827)
- CYP1B1 protein affects the metabolism of [the compound co-treated with aniline] (PMID 15279827)
- CYP2B6 protein affects the metabolism of [the compound co-treated with aniline] (PMID 15279827)
- CYP2D6 protein affects the metabolism of [the compound co-treated with aniline] (PMID 15279827)
- CYP2E1 protein affects the metabolism of [the compound co-treated with aniline] (PMID 15279827)
- CYP3A4 protein affects the metabolism of [the compound co-treated with aniline] (PMID 15279827)
- the compound inhibits the reaction [MAOB protein results in increased oxidation of 1-Methyl-4-phenyl-1,2,3,6-tetrahydropyridine] (PMID 21554916)
- the compound inhibits the reaction [SLC22A1 protein results in increased import of 4-(4-(dimethylamino)styryl)-1-methylpyridinium iodide] (PMID 30189235)
- the compound inhibits the reaction [SLC22A2 protein results in increased import of 4-(4-(dimethylamino)styryl)-1-methylpyridinium iodide] (PMID 30189235)
- the compound inhibits the reaction [SLC22A3 protein results in increased import of 4-(4-(dimethylamino)styryl)-1-methylpyridinium iodide] (PMID 30189235)

Effects on cell and tissue processes:
- the compound results in increased apoptotic process, in Neurons, Cell Line, Tumor (PMID 35985368)
- the compound affects ATP metabolic process, in Neurons, Cell Line, Tumor (PMID 35985368)
- [the compound affects ATP metabolic process] which results in decreased abundance of Adenosine Triphosphate, in Neurons, Cell Line, Tumor (PMID 35985368)
- the compound results in decreased cellular metabolic process, in Neurons, Cell Line, Tumor (PMID 35985368)
- the compound affects glutathione metabolic process, in Neurons, Cell Line, Tumor (PMID 35985368)
- [the compound affects glutathione metabolic process] which results in decreased abundance of Glutathione, in Neurons, Cell Line, Tumor (PMID 35985368)
- the compound affects lipid oxidation, in Neurons, Cell Line, Tumor (PMID 35985368)
- [the compound affects lipid oxidation] which results in increased abundance of Malondialdehyde, in Neurons, Cell Line, Tumor (PMID 35985368)
- the compound results in increased mitochondrial depolarization, in Neurons, Cell Line, Tumor, Mitochondria (PMID 35985368)
- the compound affects reactive oxygen species metabolic process, in Neurons, Cell Line, Tumor, Intracellular Space (PMID 35985368)
- [the compound affects reactive oxygen species metabolic process] which results in increased abundance of Reactive Oxygen Species, in Neurons, Cell Line, Tumor, Intracellular Space (PMID 35985368)
- the compound results in decreased superoxide dismutase activity, in Neurons, Cell Line, Tumor (PMID 35985368)

Compound: norharman (MeSH C010262)
